One subsystem of Rienksma2014 - Genome-scale constraint-based metabolic model of M.tuberculosis (BioModels MODEL1411110000), a genome-scale metabolic model of Mycobacterium tuberculosis: 14 reactions and 15 genes.

1. R01826, EC 2.5.1.54
   H2O + Phosphoenolpyruvate + D-Erythrose 4-phosphate → Orthophosphate + 2-Dehydro-3-deoxy-D-arabino-heptonate 7-phosphate  (cytoplasm)
   Genes: Rv2178c

2. R03083, EC 4.2.3.4
   2-Dehydro-3-deoxy-D-arabino-heptonate 7-phosphate → Orthophosphate + 3-Dehydroquinate  (cytoplasm)
   Genes: Rv2538c

3. R03084, EC 4.2.1.10
   3-Dehydroquinate → H2O + 3-Dehydroshikimate  (cytoplasm)
   Genes: Rv2537c

4. R02413, EC 1.1.1.25
   H+ + NADPH + 3-Dehydroshikimate → NADP+ + Shikimate  (cytoplasm)
   Genes: Rv2552c

5. R02412, EC 2.7.1.71
   ATP + Shikimate → ADP + Shikimate 3-phosphate  (cytoplasm)
   Genes: Rv2539c

6. R03460, EC 2.5.1.19
   Phosphoenolpyruvate + Shikimate 3-phosphate → Orthophosphate + 5-O-(1-Carboxyvinyl)-3-phosphoshikimate  (cytoplasm)
   Genes: Rv3227

7. R01714, EC 4.2.3.5
   5-O-(1-Carboxyvinyl)-3-phosphoshikimate → Orthophosphate + Chorismate  (cytoplasm)
   Genes: Rv2540c

8. R01715, EC 5.4.99.5
   Chorismate ⇌ Prephenate  (cytoplasm)
   Genes: Rv1885c or Rv0948c

9. R01373, EC 4.2.1.51
   Prephenate → H2O + CO2 + Phenylpyruvate  (cytoplasm)
   Genes: Rv3838c

10. R01728, EC 1.3.1.12
   NAD+ + Prephenate → H+ + NADH + CO2 + 3-(4-Hydroxyphenyl)pyruvate  (cytoplasm)
   Genes: Rv3754

11. R00986, EC 4.1.3.27
   L-Glutamine + Chorismate → L-Glutamate + Pyruvate + Anthranilate  (cytoplasm)
   Genes: Rv1609

12. R01073, EC 2.4.2.18
   Anthranilate + 5-Phospho-alpha-D-ribose 1-diphosphate → Diphosphate + N-(5-Phospho_D-ribosyl)anthranilate  (cytoplasm)
   Genes: Rv2192c

13. R03509, EC 5.3.1.24
   N-(5-Phospho_D-ribosyl)anthranilate → 1-(2-Carboxyphenylamino)-1-deoxy-D-ribulose 5-phosphate  (cytoplasm)
   Genes: Rv1603

14. R03508, EC 4.1.1.48
   1-(2-Carboxyphenylamino)-1-deoxy-D-ribulose 5-phosphate → H2O + CO2 + Indoleglycerol phosphate  (cytoplasm)
   Genes: Rv1611

Subsystem: Phenylalanine, tyrosine and tryptophan biosynthesis